# Neurogenesis
Organism: Homo sapiens
Source: UniProt keyword, keyword

Members (287):
1. ABI2, ACTL6A, ACTL6B, ADCYAP1, ADGRB1, ADGRG1, AKNA, AKT1, AMBRA1, AMIGO1, ANAPC2, ARF6, ARHGEF2, ARHGEF7, ARID1A, ARID1B, ARX, ASCL1, ASCL2, ATCAY, ATOH1, ATOH7, ATOH8, BEND6, BEX1, BHLHE22, BICDL1, BRINP1, BRSK1, BRSK2, BTBD3, C3orf70, CAMK1, CAMK1D, CAMK2B, CAMK2G, CCDC88A, CCNYL1, CDC20, CDC42, CDK5, CHAC1, CHD5, CHL1, CHN1, CHODL, CHRDL1, CIT, CNTF, CPLX2
2. CRX, CSPG5, CTNNB1, CYB5D2, CYFIP1, DAB1, DACT1, DBN1, DCDC2, DCLK1, DCX, DEAF1, DIP2A, DIP2B, DISC1, DLL4, DNAAF4, DOCK7, DPF1, DPF3, DPYSL2, DSCAM, DSCAML1, DYNLT1, ECT2, EFNA5, EFNB1, EFNB2, EFNB3, EIF2AK4, ELAVL3, ELP3, EPHA4, EPHA5, EPHA7, EPHA8, EPHB1, EPHB2, EPHB3, ERCC6, EURL, FBXL17, FBXO45, FEV, FEZF1, FEZF2, FGF13, FMR1, FOXN4, FRMD7
3. FZD3, GAP43, GAS7, GDPD5, GLDN, GLIS2, GPER1, GPM6A, GPM6B, GPSM1, GSK3A, GSK3B, HES4, HES5, HMX2, HMX3, IGSF9, IGSF9B, IMPACT, INA, INSC, INSM1, ISLR2, ITGA8, KDM7A, KIAA0319, KIDINS220, KIF2A, KIFBP, L1CAM, LBX1, LHX1, LHX6, LRP2, MAGI2, MDGA1, MEF2A, MEF2C, MEF2D, METRN, MYT1, MYT1L, N4BP3, NAP1L1, NAV1, NDE1, NDEL1, NDNF, NDRG2, NEDD4
4. NELL2, NES, NEUROD1, NEUROD2, NEUROD4, NEUROD6, NEUROG1, NEUROG2, NEUROG3, NEXMIF, NGEF, NGFR, NME1, NOVA1, NOVA2, NPAS4, NPTN, NRBP2, NRP1, NRP2, NTN5, NTNG1, NTNG2, NTRK1, NTRK2, NTRK3, NUMB, NUMBL, OPHN1, OTP, PAFAH1B1, PAX3, PAX5, PHACTR4, PHF10, PLAA, PLXNB3, POU3F2, POU3F3, PPP1R9A, PPP1R9B, PRDM8, PRKD1, PTEN, PTF1A, RAP1A, RAPGEF1, RAPGEF2, RASSF10, RBM45
5. RFNG, RITA1, RNF112, ROBO1, ROBO2, ROBO3, RTN4, RTN4IP1, RUFY3, SARM1, SDC2, SEMA3A, SEMA3C, SEMA3D, SEMA3E, SEMA4A, SEMA4B, SEMA4C, SEMA4D, SEMA4F, SEMA4G, SEMA5A, SEMA5B, SEMA6A, SEMA6B, SEMA6C, SEMA6D, SEMA7A, SERPINE2, SETX, SHANK1, SIM1, SIM2, SIRT2, SLIT1, SLIT2, SLIT3, SMARCA2, SMARCA4, SMARCB1, SMARCC1, SMARCC2, SMARCD1, SMARCD3, SMARCE1, SMIM45, SMN1, SOX11, SPAST, SPRY3
6. SRGAP2, SRGAP2B, SRGAP2C, SSNA1, STMN1, TBCB, TCF12, TCF3, TCF4, TMEM14B, TMEM41B, TNIK, TOX, TRAPPC6B, TRNP1, TSKU, TTLL7, TUBB2B, TUNAR, ULK2, UNCX, VIT, VXN, WDR62, ZBTB45, ZC3H12A, ZEB1, ZHX2, ZIC1, ZIC2, ZIC3, ZIC5, ZMYND8, ZNF365, ZNF423, ZNF488, ZSWIM6